RASSF1 (Ras association (RalGDS/AF-6) domain family member 1)
Signalling relations curated in SPIKE. Organism: Homo sapiens.

- Upstream: ATM activates (+) RASSF1 by phosphorylation [Hamilton 2009, PMID 19962312]
- Upstream: AURKA inhibits (-) RASSF1 by phosphorylation [Song 2009, PMID 19276349]
- Downstream: RASSF1 activates (+) MST1 by physical interaction. dephosphorylation of MST1/2 on Thr-183 and Thr-180 by PP2A is prevented by RASSF1A, shifting the balance of MST1/2 to the activated autophosphorylated form. [Guo 2011, PMID 21199877]
- Downstream: RASSF1 inhibits (-) CCND1 by translational regulation [Shivakumar 2002, PMID 12024041]
- Downstream: RASSF1 activates (+) STK3 by physical interaction. Data from dephosphorylation assays and reduced activation of MST1/2 seen after RASSF1A depletion suggest that dephosphorylation of MST1/2 on Thr-183 and Thr-180 by PP2A is prevented by RASSF1A, [Matallanas 2007, PMID 17889669] [Guo 2011, PMID 21199877] [Hamilton 2009, PMID 19962312]
- Downstream: RASSF1 inhibits (-) APC/C-CDC20 by physical interaction, acting on CDC20 [Song 2009, PMID 19276349]
- Interacts with: CNKSR1 [PMID 15670823]; MDM2 (IP) [PMID 18566590]; RASSF7 [PMID 11857081]; EWSR1 (Y2H) [PMID 18347058]; NUDT10 (IP) [PMID 16169070]; XPA (Y2H) [PMID 10888881, 17145710]; EXOSC8 (Y2H) [PMID 15231747]; MST1 (Y2H) [PMID 14729613, 21199877]; CDC20 (Y2H) [PMID 14743218, 17145710]; E4F1 (Y2H) [PMID 14729613]; STK4 (Y2H) [PMID 17145710]; STK3 (Y2H) [PMID 14729613, 21199877]; RASSF1 [PMID 11857081]; RASSF1 [PMID 11857081]; DAXX [PMID 18566590]; RASSF5 (IP) [PMID 11857081, 16713569]; HRAS (Y2H) [PMID 10998413, 17145710, 18596699]